Organism: Homo sapiens
Source: iPTMnet

Substrates (ubiquitination sites) (1):
- TP53 (tumor protein p53): K291 (PRO); K292 (PRO); PMID 19536131

Enzyme: PR:Q9UHC7
